Prolinemia Type II
Source: PathBank, through Pathway Commons. Organism: Homo sapiens.
Genes (24): ALDH4A1, ARG1, ASL, ASS1, CKB, CPS1, DAO, EGLN1, EGLN2, EGLN3, EPRS1, GAMT, GATM, GLUD1, GOT1, NOS1, OAT, OTC, P4HA3, PRODH, PYCR2, RARS1, RARS2, SLC25A15
Small molecules (42): (N(omega)-L-arginino)succinic acid; 1-pyrroline-2-carboxylic acid; 1-pyrroline-3-hydroxy-5-carboxylic acid; 1-pyrroline-5-carboxylic acid; 2-oxoglutaric acid; 4-hydroxy-1-pyrroline-2-carboxylic acid; 4-hydroxy-2-oxoglutaric acid; 4-hydroxy-L-glutamate(2-); ADP; ATP; D-proline; L-4-hydroxyglutamic semialdehyde; L-arginine; L-aspartic acid; L-citrulline; L-glutamic 5-semialdehyde; L-glutamic acid; L-ornithine; L-proline; N(5)-[(hydroxyamino)(imino)methyl]-L-ornithine; N-phosphocreatine; NAD(+); NADH; S-adenosyl-L-homocysteine; S-adenosyl-L-methionine; adenosine 5'-monophosphate; ammonia; carbamoyl phosphate; carbon dioxide; creatine; diphosphate(4-); fumaric acid; glycine; guanidinoacetic acid; hydrogen peroxide; nitric oxide; oxaloacetic acid; phosphoric acid; succinic acid; trans-4-hydroxy-L-proline; urea; water
Pathway Commons derived these pairs by rule from the database's reactions. Any PMIDs belong to those reactions, and may not test the pair.

Network:
ALDH4A1 catalyses a step that precedes the step catalysed by CPS1, GLUD1, PRODH; OAT [PMID 454616, 1737786, 2088925, 3944130, 6819292, 8621661 and 3 more].
ARG1 catalyses a step that precedes the step catalysed by SLC25A15 [PMID 1008818, 2241902, 2515788, 7649538, 10369256, 12807890 and 3 more].
ASL catalyses a step that precedes the step catalysed by ARG1 [PMID 1008818, 2241902, 2263616, 2515788, 3463959, 6784763 and 5 more]; RARS1 [PMID 2263616, 6784763, 9256435, 16055448]; RARS2 [PMID 6784763].
ASS1 catalyses a step that precedes the step catalysed by ASL [PMID 518841, 2263616, 6766737, 6784763, 9256435, 17496144 and 3 more]; EPRS1.
CPS1 catalyses a step that precedes the step catalysed by OTC [PMID 893420, 3782067, 6249820, 6372096, 7248316, 10347186 and 3 more].
Each of EGLN1, EGLN2, EGLN3, P4HA3 catalyses a step that precedes the step catalysed by PYCR2.
GAMT catalyses a step that precedes the step catalysed by CKB [PMID 2001229, 2324105, 2883200, 2914937, 3034271, 4524644 and 7 more].
GATM catalyses a step that precedes the step catalysed by OAT [PMID 3800397, 6819292]; OTC [PMID 893420, 3782067, 3800397]; RARS1, RARS2.
GLUD1 catalyses a step that precedes the step catalysed by ALDH4A1, CPS1; OAT [PMID 429360, 1737786, 6819292, 9514741, 11903050, 12054821].
GOT1 catalyses a step that precedes the step catalysed by EGLN1, EGLN2, EGLN3, P4HA3.
OAT catalyses a step that precedes the step catalysed by ALDH4A1 [PMID 454616, 2088925, 3944130, 6819292, 8621661, 9514741 and 2 more]; GATM; GLUD1 [PMID 429360, 1737786, 6819292, 9514741, 11903050, 12054821]; OTC [PMID 1737786, 6372096, 6819292, 9514741, 11237854, 12538786].
OTC catalyses a step that precedes the step catalysed by SLC25A15 [PMID 6372096, 10369256, 11237854, 12538786, 12807890, 12948741 and 1 more].
PRODH catalyses a step that precedes the step catalysed by ALDH4A1 [PMID 8621661, 9700195, 10192398].
Each of RARS1, RARS2 catalyses a step that precedes the step catalysed by EPRS1.
SLC25A15 catalyses a step that precedes the step catalysed by ASS1 [PMID 518841, 10369256, 12807890, 12948741, 17496144, 18263583 and 2 more]; GATM [PMID 8547310, 14598172]; OAT [PMID 9514741, 14598172]; OTC [PMID 6372096, 10369256, 11237854, 12538786, 12807890, 12948741 and 1 more].
Each of 1-pyrroline-5-carboxylic acid, 1-pyrroline-3-hydroxy-5-carboxylic acid is consumed under control of ALDH4A1, PRODH.
water is consumed under control of ALDH4A1, CPS1, GLUD1.
S-adenosyl-L-methionine is consumed under control of GAMT [PMID 2001229].
ATP is consumed under control of CPS1, RARS1, RARS2.
glycine is consumed under control of GATM [PMID 8547310].
(N(omega)-L-arginino)succinic acid is consumed under control of ASL.
L-ornithine is consumed under control of GATM, OAT, OTC.
NAD(+) is consumed under control of ALDH4A1, GLUD1.
L-glutamic acid is consumed under control of ALDH4A1, GLUD1, OAT.
Each of ammonia, carbon dioxide is consumed under control of CPS1.
D-proline is consumed under control of DAO [PMID 16141519].
4-hydroxy-L-glutamate(2-) is consumed under control of ALDH4A1, GOT1, PRODH.
guanidinoacetic acid is consumed under control of GAMT [PMID 2001229, 8651275]; GATM [PMID 8547310].
Each of L-citrulline, L-aspartic acid is consumed under control of ASS1.
L-arginine is consumed under control of ARG1, GATM, NOS1, RARS1, RARS2.
NADH is consumed under control of ALDH4A1.
creatine is consumed under control of CKB [PMID 2883200, 3034271].
L-proline is consumed under control of EGLN1, EGLN2, EGLN3, EPRS1, P4HA3, PYCR2; PRODH [PMID 10192398].
L-glutamic 5-semialdehyde is consumed under control of ALDH4A1; OAT [PMID 9514741].
carbamoyl phosphate is consumed under control of OTC.
trans-4-hydroxy-L-proline is consumed under control of DAO, PRODH, PYCR2.
L-4-hydroxyglutamic semialdehyde is consumed under control of PRODH.
oxaloacetic acid is consumed under control of GOT1.
2-oxoglutaric acid is consumed under control of EGLN1, EGLN2, EGLN3, OAT, P4HA3.
1-pyrroline-5-carboxylic acid is used to produce L-glutamic 5-semialdehyde, L-glutamic acid, L-proline, NADH.
water is used to produce 2-oxoglutaric acid, ADP, L-glutamic acid, NADH, ammonia, carbamoyl phosphate, phosphoric acid.
S-adenosyl-L-methionine is used to produce S-adenosyl-L-homocysteine [PMID 1528988, 1594447, 1847521, 1965190, 2001229, 2403362 and 29 more]; creatine [PMID 2001229].
ATP is used to produce ADP, adenosine 5'-monophosphate, carbamoyl phosphate, diphosphate(4-), phosphoric acid.
glycine is used to produce L-ornithine; guanidinoacetic acid [PMID 8547310].
(N(omega)-L-arginino)succinic acid is used to produce L-arginine, fumaric acid.
L-ornithine is used to produce L-arginine, L-citrulline, L-glutamic 5-semialdehyde, L-glutamic acid, glycine.
NAD(+) is used to produce 2-oxoglutaric acid, L-glutamic acid, NADH, ammonia.
L-glutamic acid is used to produce 1-pyrroline-5-carboxylic acid, 2-oxoglutaric acid, L-ornithine, NAD(+), NADH, ammonia, water.
Each of ammonia, carbon dioxide is used to produce ADP, carbamoyl phosphate, phosphoric acid.
D-proline is used to produce 1-pyrroline-2-carboxylic acid, ammonia; hydrogen peroxide [PMID 16141519].
4-hydroxy-L-glutamate(2-) is used to produce 4-hydroxy-2-oxoglutaric acid, L-4-hydroxyglutamic semialdehyde, L-aspartic acid.
guanidinoacetic acid is used to produce glycine [PMID 8547310]; L-arginine; S-adenosyl-L-homocysteine, creatine [PMID 2001229].
Each of L-citrulline, L-aspartic acid is used to produce (N(omega)-L-arginino)succinic acid, adenosine 5'-monophosphate.
L-arginine is used to produce L-ornithine, N(5)-[(hydroxyamino)(imino)methyl]-L-ornithine, adenosine 5'-monophosphate, diphosphate(4-), guanidinoacetic acid, urea; nitric oxide [PMID 10376602, 10376603, 10908731, 11029009, 11029403, 11044445 and 13 more].
NADH is used to produce 1-pyrroline-5-carboxylic acid, NAD(+), water.
creatine is used to produce N-phosphocreatine.
L-proline is used to produce 1-pyrroline-5-carboxylic acid, D-proline, succinic acid; adenosine 5'-monophosphate [PMID 911815, 1874447, 1998498, 2176490, 2785919, 3170595 and 23 more]; trans-4-hydroxy-L-proline [PMID 2543975, 3034602, 12714038].
L-glutamic 5-semialdehyde is used to produce 1-pyrroline-5-carboxylic acid, 2-oxoglutaric acid, L-glutamic acid, L-ornithine.
carbamoyl phosphate is used to produce L-citrulline.
trans-4-hydroxy-L-proline is used to produce 1-pyrroline-3-hydroxy-5-carboxylic acid, 4-hydroxy-1-pyrroline-2-carboxylic acid, ammonia, hydrogen peroxide.
1-pyrroline-3-hydroxy-5-carboxylic acid is used to produce 4-hydroxy-L-glutamate(2-), L-4-hydroxyglutamic semialdehyde, trans-4-hydroxy-L-proline.
L-4-hydroxyglutamic semialdehyde is used to produce 1-pyrroline-3-hydroxy-5-carboxylic acid, 4-hydroxy-L-glutamate(2-).
oxaloacetic acid is used to produce 4-hydroxy-2-oxoglutaric acid, L-aspartic acid.
2-oxoglutaric acid is used to produce L-glutamic 5-semialdehyde, L-glutamic acid, succinic acid, trans-4-hydroxy-L-proline.
ALDH4A1 controls production of 1-pyrroline-5-carboxylic acid, 4-hydroxy-L-glutamate(2-), L-glutamic acid, NAD(+), NADH, water; L-4-hydroxyglutamic semialdehyde [PMID 15849464].
ARG1 controls production of L-ornithine; urea [PMID 1008818, 2241902, 2515788, 7649538, 16141327].
ASL controls production of L-arginine, fumaric acid.
ASS1 controls production of (N(omega)-L-arginino)succinic acid, adenosine 5'-monophosphate.
CKB controls production of N-phosphocreatine.
CPS1 controls production of ADP, carbamoyl phosphate, phosphoric acid.
DAO controls production of 1-pyrroline-2-carboxylic acid, 4-hydroxy-1-pyrroline-2-carboxylic acid, ammonia; hydrogen peroxide [PMID 8103425, 9153402, 16141519, 16616139, 17088322].
Each of EGLN1, EGLN2, EGLN3, P4HA3 controls production of succinic acid, trans-4-hydroxy-L-proline.
EPRS1 controls production of adenosine 5'-monophosphate.
GAMT controls production of S-adenosyl-L-homocysteine, creatine [PMID 2001229].
GATM controls production of glycine [PMID 8547310]; L-arginine, L-ornithine; guanidinoacetic acid [PMID 8547310, 9148748, 9218780, 11555793].
GLUD1 controls production of 2-oxoglutaric acid, NADH, ammonia.
GOT1 controls production of 4-hydroxy-2-oxoglutaric acid, L-aspartic acid.
NOS1 controls production of nitric oxide [PMID 7526779, 8782602, 8879752, 9173876, 10206825, 10956627 and 8 more]; N(5)-[(hydroxyamino)(imino)methyl]-L-ornithine.
OAT controls production of 2-oxoglutaric acid, L-glutamic acid, L-ornithine; L-glutamic 5-semialdehyde [PMID 9514741].
OTC controls production of L-citrulline [PMID 6372096, 12538786].
PRODH controls production of 1-pyrroline-3-hydroxy-5-carboxylic acid, 1-pyrroline-5-carboxylic acid, 4-hydroxy-L-glutamate(2-), L-4-hydroxyglutamic semialdehyde, L-proline, trans-4-hydroxy-L-proline.
PYCR2 controls production of 1-pyrroline-3-hydroxy-5-carboxylic acid, 1-pyrroline-5-carboxylic acid.
Each of RARS1, RARS2 controls production of adenosine 5'-monophosphate, diphosphate(4-).
1-pyrroline-5-carboxylic acid reacts with NAD(+), water.
water reacts with ATP, L-glutamic acid, NAD(+), ammonia; carbon dioxide [PMID 7011879, 7574487, 7672338, 10677517, 10938543, 11101628 and 10 more].
S-adenosyl-L-methionine reacts with guanidinoacetic acid [PMID 2001229].
ATP reacts with L-arginine, ammonia, carbon dioxide.
glycine reacts with L-arginine.
L-ornithine reacts with 2-oxoglutaric acid, carbamoyl phosphate, guanidinoacetic acid.
NAD(+) reacts with L-glutamic acid.
L-glutamic acid reacts with L-glutamic 5-semialdehyde, NADH.
ammonia reacts with carbon dioxide.
4-hydroxy-L-glutamate(2-) reacts with oxaloacetic acid.
L-citrulline reacts with L-aspartic acid.
L-proline reacts with 2-oxoglutaric acid.
SLC25A15 controls transport of the chemical L-ornithine; L-citrulline [PMID 14598172].